EC 2.7.11.19: phosphorylase kinase (BRENDA) (part 2 of 6)

Pickett-Gies, C.A.; Walsh, D.A. Phosphorylase kinase (1986), The Enzymes, 3rd. Ed. (Boyer, P. D. , Krebs, E. G. , eds. ), 17, 395-456.
Organisms: Bos taurus, Cavia porcellus, Gallus gallus, Mus musculus, Oryctolagus cuniculus, Rattus norvegicus, Squalus acanthias, Saccharomyces cerevisiae
Activators (+): adenosine 3',5'-monophosphate (cf. catalytic subunit of cAMP-dependent protein kinase) [Gallus gallus, Cavia porcellus, Mus musculus, Rattus norvegicus, Bos taurus, Oryctolagus cuniculus, Squalus acanthias]; Ca2+-dependent protease (proteolytic activation of nonactivated enzyme) [Gallus gallus, Cavia porcellus, Mus musculus, Rattus norvegicus, Bos taurus, Oryctolagus cuniculus, Squalus acanthias]; Ca2+-dependent protease (ir) [Gallus gallus, Cavia porcellus, Mus musculus, Rattus norvegicus, Saccharomyces cerevisiae, Bos taurus, Oryctolagus cuniculus, Squalus acanthias]; Ca2+-dependent protease (or Ca2+-activating factor) [Gallus gallus, Cavia porcellus, Mus musculus, Rattus norvegicus, Saccharomyces cerevisiae, Bos taurus, Oryctolagus cuniculus, Squalus acanthias]; casein protein kinase (activation of nonactivated enzyme) [Gallus gallus, Cavia porcellus, Mus musculus, Rattus norvegicus, Bos taurus, Oryctolagus cuniculus, Squalus acanthias]; Catalytic subunit of cAMP-dependent protein kinase (activation of nonactivated enzyme) [Gallus gallus, Cavia porcellus, Mus musculus, Rattus norvegicus, Bos taurus, Oryctolagus cuniculus, Squalus acanthias]; Catalytic subunit of cAMP-dependent protein kinase (ATP cannot be replaced by 5'-AMP, 3'-AMP, 2',3'-AMP, CMP, CDP, CTP, UMP, UDP, UTP, GMP, GDP, GTP, IMP, IDP, ITP) [Gallus gallus, Cavia porcellus, Mus musculus, Rattus norvegicus, Saccharomyces cerevisiae, Bos taurus, Oryctolagus cuniculus, Squalus acanthias]; Catalytic subunit of cAMP-dependent protein kinase (subunits, in the presence of ATP and Mg2+) [Gallus gallus, Cavia porcellus, Mus musculus, Rattus norvegicus, Bos taurus, Oryctolagus cuniculus, Squalus acanthias]; Catalytic subunit of cGMP-dependent protein kinase (activation of nonactivated enzyme) [Gallus gallus, Cavia porcellus, Mus musculus, Rattus norvegicus, Bos taurus, Oryctolagus cuniculus, Squalus acanthias]; chymotrypsin (proteolytic activation of nonactivated enzyme) [Gallus gallus, Cavia porcellus, Mus musculus, Rattus norvegicus, Bos taurus, Oryctolagus cuniculus, Squalus acanthias]; glycogen (activation) [Gallus gallus, Cavia porcellus, Mus musculus, Rattus norvegicus, Bos taurus, Oryctolagus cuniculus, Squalus acanthias]; glycogen (allosteric effector, mechanism) [Gallus gallus, Cavia porcellus, Mus musculus, Rattus norvegicus, Bos taurus, Oryctolagus cuniculus, Squalus acanthias]; autophosphorylation [Gallus gallus, Cavia porcellus, Mus musculus, Rattus norvegicus, Bos taurus, Oryctolagus cuniculus, Squalus acanthias]; phosphorylation by protein kinases [Gallus gallus, Cavia porcellus, Mus musculus, Rattus norvegicus, Bos taurus, Oryctolagus cuniculus, Squalus acanthias]; the nonactivated enzyme (i.e. Dephospho-enzyme) [Gallus gallus, Cavia porcellus, Mus musculus, Rattus norvegicus, Bos taurus, Oryctolagus cuniculus, Squalus acanthias]; allosteric effectors, overview [Gallus gallus, Cavia porcellus, Mus musculus, Rattus norvegicus, Bos taurus, Oryctolagus cuniculus, Squalus acanthias]; the nonactivated enzyme is activated either by limited proteolysis [Gallus gallus, Cavia porcellus, Mus musculus, Rattus norvegicus, Bos taurus, Oryctolagus cuniculus, Squalus acanthias]; papain (proteolytic activation of nonactivated enzyme) [Gallus gallus, Cavia porcellus, Mus musculus, Rattus norvegicus, Bos taurus, Oryctolagus cuniculus, Squalus acanthias]; Proteases (proteolytic activation of nonactivated enzyme, mechanism) [Gallus gallus, Cavia porcellus, Mus musculus, Rattus norvegicus, Saccharomyces cerevisiae, Bos taurus, Oryctolagus cuniculus, Squalus acanthias]; Protein kinases (activation of nonactivated enzyme, phosphorylation sites, mechanism) [Gallus gallus, Cavia porcellus, Mus musculus, Rattus norvegicus, Saccharomyces cerevisiae, Bos taurus, Oryctolagus cuniculus, Squalus acanthias]; troponin C (activation) [Gallus gallus, Cavia porcellus, Mus musculus, Rattus norvegicus, Bos taurus, Oryctolagus cuniculus, Squalus acanthias]; Trypsin (proteolytic activation of nonactivated enzyme) [Gallus gallus, Cavia porcellus, Mus musculus, Rattus norvegicus, Bos taurus, Oryctolagus cuniculus, Squalus acanthias]
Inhibitors (-): Antibodies to rabbit phosphorylase kinase (rabbit) [Oryctolagus cuniculus]; EGTA (Ca2+ restores) [Bos taurus, Cavia porcellus, Gallus gallus, Mus musculus, Oryctolagus cuniculus, Rattus norvegicus, Saccharomyces cerevisiae, Squalus acanthias]; no inhibition by troponin (rabbit) [Oryctolagus cuniculus]; Phenothiazin (blocks activation by extrinsic calmodulin) [Bos taurus, Cavia porcellus, Gallus gallus, Mus musculus, Oryctolagus cuniculus, Rattus norvegicus, Squalus acanthias]
KM: kinetic studies [Gallus gallus, Cavia porcellus, Mus musculus, Rattus norvegicus, Saccharomyces cerevisiae, Bos taurus, Oryctolagus cuniculus, Squalus acanthias]; kinetic properties, overview [Gallus gallus, Cavia porcellus, Mus musculus, Rattus norvegicus, Bos taurus, Oryctolagus cuniculus, Squalus acanthias]; kinetic data for phosphorylase b [Gallus gallus, Cavia porcellus, Mus musculus, Rattus norvegicus, Bos taurus, Oryctolagus cuniculus, Squalus acanthias]; effects of holoenzyme dissociation [Gallus gallus, Cavia porcellus, Mus musculus, Rattus norvegicus, Bos taurus, Oryctolagus cuniculus, Squalus acanthias]; kinetic data for peptides derived from glycogen synthase [Gallus gallus, Cavia porcellus, Mus musculus, Rattus norvegicus, Bos taurus, Oryctolagus cuniculus, Squalus acanthias]; 0.017-0.027 mM for MgATP2- (autophosphorylation) [Oryctolagus cuniculus]; 0.019-0.02 mM for phosphorylase b (pH 7, activated enzyme) [Gallus gallus, Cavia porcellus, Mus musculus, Rattus norvegicus, Saccharomyces cerevisiae, Bos taurus, Oryctolagus cuniculus, Squalus acanthias]; 0.03-0.037 mM for ATP (pH 8.5) [Gallus gallus, Cavia porcellus, Mus musculus, Rattus norvegicus, Bos taurus, Oryctolagus cuniculus, Squalus acanthias]; 0.03-0.037 mM for ATP (phosphorylase b) [Gallus gallus, Cavia porcellus, Mus musculus, Rattus norvegicus, Bos taurus, Oryctolagus cuniculus, Squalus acanthias]; 0.03-0.037 mM for ATP (activated enzyme, pH 7.5) [Gallus gallus, Cavia porcellus, Mus musculus, Rattus norvegicus, Bos taurus, Oryctolagus cuniculus, Squalus acanthias]; 0.07-0.24 mM for phosphorylase b [Gallus gallus, Cavia porcellus, Mus musculus, Rattus norvegicus, Bos taurus, Oryctolagus cuniculus, Squalus acanthias]; 0.25 mM for phosphorylase b (pH 7.6) [Oryctolagus cuniculus]; 0.37 mM for phosphorylase b (nonactivated enzyme, pH 7) [Oryctolagus cuniculus]
Localisation: glycogen particle [Gallus gallus, Cavia porcellus, Mus musculus, Rattus norvegicus, Bos taurus, Oryctolagus cuniculus, Squalus acanthias]; sarcoplasmic reticulum [Gallus gallus, Cavia porcellus, Mus musculus, Rattus norvegicus, Bos taurus, Oryctolagus cuniculus, Squalus acanthias]
Source tissue: cardiac muscle [Cavia porcellus, Bos taurus, Oryctolagus cuniculus, Squalus acanthias]; gizzard smooth muscle [Gallus gallus]; liver [Rattus norvegicus, Oryctolagus cuniculus, Squalus acanthias]; skeletal muscle [Gallus gallus, Cavia porcellus, Mus musculus, Rattus norvegicus, Bos taurus, Oryctolagus cuniculus, Squalus acanthias]
Subunits: hexadecamer (4 * 118000-145000 + 4 * 108000-128000 + 4 * 44673 + 4 * 16680, (alphabetagammadelta)4, rabbit, SDS-PAGE, 2 isozymes that differ in size of the largest subunit (alpha: 118000-145000 and alpha': 133000-140000)) [Bos taurus, Oryctolagus cuniculus]; subunit alpha in isozymes that occur primarily in cells relying on glycolytic activity and alpha' in tissues with higher oxidative than glycolytic activity [Gallus gallus, Cavia porcellus, Mus musculus, Rattus norvegicus, Bos taurus, Oryctolagus cuniculus, Squalus acanthias]; spatial arrangement of subunits [Gallus gallus, Cavia porcellus, Mus musculus, Rattus norvegicus, Bos taurus, Oryctolagus cuniculus, Squalus acanthias]; the delta subunit is very similar to calmodulin but a tightly bound integral component of holoenzyme [Gallus gallus, Cavia porcellus, Mus musculus, Rattus norvegicus, Bos taurus, Oryctolagus cuniculus, Squalus acanthias]
Molecular weight: 16680 Da (4 * 118000-145000 + 4 * 108000-128000 + 4 * 44673 + 4 * 16680, (alphabetagammadelta)4, rabbit, SDS-PAGE, 2 isozymes that differ in size of the largest subunit (alpha: 118000-145000 and alpha: 133000-140000)) [Bos taurus, Oryctolagus cuniculus]; 44673 Da (4 * 118000-145000 + 4 * 108000-128000 + 4 * 44673 + 4 * 16680, (alphabetagammadelta)4, rabbit, SDS-PAGE, 2 isozymes that differ in size of the largest subunit (alpha: 118000-145000 and alpha: 133000-140000)) [Bos taurus, Oryctolagus cuniculus]; 1330000 Da (analytical ultracentrifugation) [Oryctolagus cuniculus]; 1330000 Da (nonactivated enzyme) [Oryctolagus cuniculus]
pH optimum: 7.6 (above, nonactivated rabbit enzyme) [Oryctolagus cuniculus]
Purification: 2 isozymes separable by calmodulin affinity chromatography [Oryctolagus cuniculus]; isolation of denatured subunits [Oryctolagus cuniculus]; overview [Oryctolagus cuniculus]

Kilimann, M.; Heilmeyer, L.M.G. The effect of Mg2+ on the Ca2+-binding properties of non-activated phosphorylase kinase (1977), Eur. J. Biochem., 73, 191-197.
Organisms: Oryctolagus cuniculus
Substrates and products: ATP + phosphorylase b -> ADP + phosphorylase a (cosubstrate: Mg-ATP complex)
Metals and ions: Ca2+ (binding studies); Ca2+ (12 mol Ca2+ per mol (alphabetagammadelta)4); Mg2+ (requirement); Mg2+ (effect of Mg2+ on Ca2+-binding properties of nonactivated enzyme at pH 6.8); Mg2+ (major role of Mg2+: cosubstrate in Mg2+-ATP complex); phosphate (requirement, phosphate containing enzyme)
Specific activity: 4 µmol/min/mg (pH 8.2)
Source tissue: skeletal muscle

Cohen, P.; Burchell, A.; Foulkes, J.G.; Cohen, P.T.W.; Vanaman, T.C.; Nairn, A.C. Identification of the Ca2+-dependent modulator protein as the fourth subunit of rabbit skeletal muscle phosphorylase kinase (1978), FEBS Lett., 92, 287-293.
Organisms: Oryctolagus cuniculus
Substrates and products: ATP + phosphorylase b -> ADP + phosphorylase a (cosubstrate: Mg-ATP complex)
Metals and ions: Mg2+ (requirement); Mg2+ (major role of Mg2+: cosubstrate in Mg2+-ATP complex); phosphate (requirement, phosphate containing enzyme)
Inhibitors (-): EGTA
Source tissue: skeletal muscle
Subunits: delta subunits
Purification: delta subunit

Sakai, K.; Matsumura, S.; Okimura, Y.; Yamamura, H.; Nishizuka, Y. Liver glycogen phosphorylase kinase. Partial purification and characterization (1979), J. Biol. Chem., 254, 6631-6637.
Organisms: Oryctolagus cuniculus
Protein: New Zealand white (male)
Substrates and products: ATP + liver dephosphophosphorylase -> ?; ATP + nonactivated phosphorylase kinase -> ADP + activated phosphorylase kinase (i.e. autophosphorylation and autoactivation); ATP + phosphorylase b -> ADP + phosphorylase a (i.e. EC 2.4.1.1 or glycogen phosphorylase); ATP + phosphorylase b -> ADP + phosphorylase a (cosubstrate: Mg-ATP complex); ATP + phosphorylase b -> ADP + phosphorylase a (incorporation of terminal phosphate of ATP into phosphorylase b); ATP + phosphorylase b -> ADP + phosphorylase a (rabbit skeletal muscle)
Metals and ions: (NH4)2SO4 (activation, 0.05-0.1 M, inhibits above 0.2 M); Ca2+; Mg2+ (requirement); Mg2+ (major role of Mg2+: cosubstrate in Mg2+-ATP complex); phosphate (requirement, phosphate containing enzyme)
Activators (+): Protein kinases (not (liver enzyme))
Inhibitors (-): (NH4)2SO4 (above 0.2 M, stimulates at 0.05-0.1 M); EGTA (Ca2+ restores; irreversible upon prolonged incubation (liver enzyme); kinetics); KCl (not); NaCl (0.1 M)
KM: kinetic data of holoenzyme and catalytically active proteolytic fragment; 0.025 mM for ATP (proteolytic fragment of phosphorylase kinase); 0.03-0.037 mM for ATP
Localisation: cytosol; soluble
Source tissue: liver; skeletal muscle
Molecular weight: 1300000 Da (gel filtration)
pH optimum: 7 (liver enzyme); 9.5 (muscle enzyme)
pH range: 6-11.5 (about half-maximal activity at pH 6 and 11.5, liver enzyme); 9-10 (about half-maximal activity at pH 9 and 10, muscle enzyme)
Temperature optimum: 30 °C (assay at)
Thermal stability: 30 °C (at least 30 min); 40 °C (t1/2: 3 min, in 10% ethylene glycol, pH 8); 45 °C (t1/2: 1 min, in 10% ethylene glycol, pH 8)
Stability: About 70% loss of activity during centrifugation for 5 h on a glycerol density gradient
Storage: -25°C, in 50% ethylene glycol, at least 1 month; 0-4°C, in 5-20% glycerol, 70% loss of activity within 5 h, more rapid inactivation in 5-20% sucrose; 0°C, in 10% ethylene glycol, at least 1 week
Purification: catalytically active proteolytic product of holoenzyme; liver; to near homogeneity

Vandenheede, J.R.; De Wulf, H.; Merlevede, W. Liver phosphorylase b kinase. Cyclic-AMP-mediated activation and properties of the partially purified rat-liver enzyme (1979), Eur. J. Biochem., 101, 51-58.
Organisms: Oryctolagus cuniculus, Rattus norvegicus
Protein: male Wistar [Rattus norvegicus]
Substrates and products: ATP + glycogen synthase -> ADP + phosphoglycogen synthase (inactivation of skeletal muscle glycogen synthase in the presence or absence of EGTA) [Rattus norvegicus, Oryctolagus cuniculus]; ATP + glycogen synthase -> ADP + phosphoglycogen synthase (at high concentration, from rabbit skeletal muscle) [Rattus norvegicus, Oryctolagus cuniculus]; ATP + phosphorylase b -> ADP + phosphorylase a (cosubstrate: Mg-ATP complex) [Rattus norvegicus, Oryctolagus cuniculus]; ATP + phosphorylase b -> ADP + phosphorylase a (rabbit skeletal muscle) [Rattus norvegicus, Oryctolagus cuniculus]; histone H2B is no substrate [Rattus norvegicus, Oryctolagus cuniculus]; no spontaneous or MnSO4-induced dephosphorylation of activated enzyme [Rattus norvegicus, Oryctolagus cuniculus]
Metals and ions: Ca2+ (required for efficient substrate binding of active and nonactivated enzyme and for maximal catalysis of active enzyme) [Rattus norvegicus, Oryctolagus cuniculus]; Mg2+ (requirement) [Rattus norvegicus, Oryctolagus cuniculus]; Mg2+ (major role of Mg2+: cosubstrate in Mg2+-ATP complex) [Rattus norvegicus, Oryctolagus cuniculus]; phosphate (requirement, phosphate containing enzyme) [Rattus norvegicus, Oryctolagus cuniculus]
Activators (+): adenosine 3',5'-monophosphate (cAMP mediated activation) [Rattus norvegicus, Oryctolagus cuniculus]
Inhibitors (-): EGTA [Oryctolagus cuniculus, Rattus norvegicus]; Mg2+ (in excess of ATP; nonactivated and activated enzyme) [Oryctolagus cuniculus, Rattus norvegicus]
KM: 0.07 mM for MgATP2- (activated rabbit skeletal muscle enzyme, pH 8.2) [Rattus norvegicus, Oryctolagus cuniculus]; 0.08 mM for MgATP2- (activated rabbit skeletal muscle enzyme, pH 6) [Rattus norvegicus, Oryctolagus cuniculus]; 0.1 mM for MgATP2- (nonactivated rabbit skeletal muscle enzyme, pH 6) [Rattus norvegicus]
Localisation: cytosol [Rattus norvegicus, Oryctolagus cuniculus]; soluble [Rattus norvegicus, Oryctolagus cuniculus]
Source tissue: liver [Rattus norvegicus, Oryctolagus cuniculus]; skeletal muscle [Rattus norvegicus, Oryctolagus cuniculus]
Molecular weight: 1300000 Da (rat, gel filtration) [Rattus norvegicus, Oryctolagus cuniculus]
pH optimum: 6 (nonactivated enzyme) [Rattus norvegicus]; 7 [Oryctolagus cuniculus]; 7 (above, activated enzyme) [Rattus norvegicus]
Temperature optimum: 30 °C (assay at) [Rattus norvegicus, Oryctolagus cuniculus]
Stability: unstable in dilute solutions [Rattus norvegicus, Oryctolagus cuniculus]
Storage: -20°C, in 0.25 M sucrose, 0.1 M Tris-HCl, 0.5 mM DTT, pH 7.4, 50% glycerol, several weeks [Rattus norvegicus]
Purification: partial [Rattus norvegicus]

Carlson, G.M.; Bechtel, P.J.; Graves, D.J. Chemical and regulatory properties of phosphorylase kinase and cyclic AMP-dependent protein kinase (1979), Adv. Enzymol. Relat. Areas Mol. Biol., 50, 41-115.
Organisms: Calliphoridae, Mus musculus, Oryctolagus cuniculus, Squalus acanthias
Protein: blowfly [Calliphoridae]
Substrates and products: ATP + myosin light chain kinase -> ? (rabbit) [Oryctolagus cuniculus]; ATP + phosphorylase b -> ADP + phosphorylase a (cosubstrate: Mg-ATP complex) [Mus musculus, Oryctolagus cuniculus, Calliphoridae, Squalus acanthias]; ATP + synthetic peptides derived from phosphorylase b -> ? (overview) [Mus musculus, Oryctolagus cuniculus, Calliphoridae, Squalus acanthias]
Metals and ions: Ca2+ [Oryctolagus cuniculus]; Ca2+ (requirement) [Mus musculus, Calliphoridae, Squalus acanthias]; Li+ (activation) [Mus musculus, Oryctolagus cuniculus, Calliphoridae, Squalus acanthias]; Li+ (LiBr) [Mus musculus, Oryctolagus cuniculus, Calliphoridae, Squalus acanthias]; Mg2+ (requirement) [Mus musculus, Oryctolagus cuniculus, Calliphoridae, Squalus acanthias]; Mg2+ (major role of Mg2+: cosubstrate in Mg2+-ATP complex) [Mus musculus, Oryctolagus cuniculus, Calliphoridae, Squalus acanthias]; phosphate (requirement, phosphate containing enzyme) [Mus musculus, Oryctolagus cuniculus, Calliphoridae, Squalus acanthias]
Activators (+): Catalytic subunit of cAMP-dependent protein kinase (activation of nonactivated enzyme) [Mus musculus, Oryctolagus cuniculus, Calliphoridae, Squalus acanthias]; glycogen (activation) [Mus musculus, Oryctolagus cuniculus, Calliphoridae, Squalus acanthias]; heparin (activation) [Mus musculus, Oryctolagus cuniculus, Calliphoridae, Squalus acanthias]; heparin (pH-dependent) [Mus musculus, Oryctolagus cuniculus, Calliphoridae, Squalus acanthias]; autophosphorylation [Mus musculus, Oryctolagus cuniculus, Calliphoridae, Squalus acanthias]; phosphorylation by protein kinases [Mus musculus, Oryctolagus cuniculus, Calliphoridae, Squalus acanthias]; the nonactivated enzyme is activated either by limited proteolysis [Mus musculus, Oryctolagus cuniculus, Calliphoridae, Squalus acanthias]; Proteases [Mus musculus, Oryctolagus cuniculus, Calliphoridae, Squalus acanthias]; Trypsin (proteolytic activation of nonactivated enzyme) [Mus musculus, Oryctolagus cuniculus, Calliphoridae, Squalus acanthias]; Trypsin (strong, by limited proteolysis of alpha and beta subunits (not gamma)) [Mus musculus, Oryctolagus cuniculus, Calliphoridae, Squalus acanthias]; Trypsin (strong, by limited proteolysis of alpha and beta subunits) [Mus musculus, Oryctolagus cuniculus, Calliphoridae, Squalus acanthias]
Inhibitors (-): DTNB [Calliphoridae, Mus musculus, Oryctolagus cuniculus, Squalus acanthias]; glucose 6-phosphate [Calliphoridae, Mus musculus, Oryctolagus cuniculus, Squalus acanthias]; KCl [Calliphoridae, Mus musculus, Squalus acanthias]; no inhibition by glucose 1-phosphate (gammadelta subunit complex); no inhibition by UDPglucose [Calliphoridae, Mus musculus, Oryctolagus cuniculus, Squalus acanthias]; Polyaspartic acid (pH 8.2) [Calliphoridae, Mus musculus, Oryctolagus cuniculus, Squalus acanthias]; protamine (pH 8.2) [Calliphoridae, Mus musculus, Oryctolagus cuniculus, Squalus acanthias]
KM: pH-dependence of kinetic parameters [Mus musculus, Oryctolagus cuniculus, Calliphoridae, Squalus acanthias]; kinetic properties, overview [Mus musculus, Oryctolagus cuniculus, Calliphoridae, Squalus acanthias]; kinetic data for phosphorylase b [Mus musculus, Oryctolagus cuniculus, Calliphoridae, Squalus acanthias]
Localisation: sarcoplasmic reticulum [Mus musculus, Oryctolagus cuniculus, Calliphoridae, Squalus acanthias]
Source tissue: cardiac muscle [Oryctolagus cuniculus, Squalus acanthias]; flight muscle [Calliphoridae]; liver [Oryctolagus cuniculus, Squalus acanthias]; isozyme distribution in different tissues [Mus musculus, Oryctolagus cuniculus, Calliphoridae, Squalus acanthias]; skeletal muscle [Mus musculus, Oryctolagus cuniculus, Squalus acanthias]
Subunits: spatial arrangement of subunits [Mus musculus, Oryctolagus cuniculus, Squalus acanthias]
Molecular weight: amino acid composition [Mus musculus, Oryctolagus cuniculus, Calliphoridae, Squalus acanthias]; 1330000 Da (analytical ultracentrifugation) [Oryctolagus cuniculus]
pH optimum: pI: 5.77 (nonactivated rabbit enzyme) [Oryctolagus cuniculus]
Stability: Rabbit muscle enzyme is subject to pressure denaturation leading to the formation of polydisperse aggregates [Oryctolagus cuniculus]
Purification: overview [Oryctolagus cuniculus]

Cooper, R.H.; Sul, H.S.; McCullough, T.E.; Walsh, D. Purification and properties of the cardiac isoenzyme of phosphorylase kinase (1980), J. Biol. Chem., 255, 11794-11801.
Organisms: Bos taurus
Substrates and products: ATP + phosphorylase b -> ADP + phosphorylase a (cosubstrate: Mg-ATP complex); ITP, and CTP are no substrates
Metals and ions: Ca2+ (requirement); Mg2+ (requirement); Mg2+ (major role of Mg2+: cosubstrate in Mg2+-ATP complex); Mn2+ (requirement); Mn2+ (can substitute for Mg2+ (less effective)); phosphate (requirement, phosphate containing enzyme)
Activators (+): adenosine 3',5'-monophosphate; Catalytic subunit of cAMP-dependent protein kinase (activation of nonactivated enzyme); Catalytic subunit of cAMP-dependent protein kinase (by phosphorylation of alpha'); Catalytic subunit of cAMP-dependent protein kinase (and beta (not gamma))
Inhibitors (-): ATP (otherwise activating; total inhibition if ATP concentration exceeds that of divalent cation); EGTA (Ca2+ restores; strong); GTP (weak, with ATP as substrate); ITP (weak, with ATP as substrate)
KM: 0.14-0.22 mM for ATP (at different phosphorylase b concentrations)
Specific activity: 3.68 µmol/min/mg
Localisation: cytosol; soluble
Source tissue: cardiac muscle
Subunits: hexadecamer (4 * 134000 + 4 * 125000 + 4 * 48000 + 4 * ?, (alphabetagammadelta)4, SDS-PAGE, the forth subunit is comigrating with calmodulin)
Molecular weight: 48000 Da (4 * 134000 + 4 * 125000 + 4 * 48000 + 4 * ?, (alphabetagammadelta)4, SDS-PAGE, the forth subunit is comigrating with calmodulin); 125000 Da (4 * 134000 + 4 * 125000 + 4 * 48000 + 4 * ?, (alphabetagammadelta)4, SDS-PAGE, the forth subunit is comigrating with calmodulin); 134000 Da (4 * 134000 + 4 * 125000 + 4 * 48000 + 4 * ?, (alphabetagammadelta)4, SDS-PAGE, the forth subunit is comigrating with calmodulin); 1300000 Da (bovine, sucrose density gradient centrifugation)
pH optimum: 8.8
pH range: 6.2-8.8 (progressive increase of activity)
Temperature optimum: 30 °C (assay at)
Storage: -70°C, several months
Purification: to near homogeneity

Skuster, J.R.; Chan, K.F.J.; Graves, D.J. Isolation and properties of the catalytically active gamma subunit of phosphorylase b kinase (1980), J. Biol. Chem., 255, 2203-2210.
Organisms: Oryctolagus cuniculus
Substrates and products: ATP + nonactivated phosphorylase kinase -> ADP + activated phosphorylase kinase (i.e. autophosphorylation and autoactivation); ATP + phosphorylase b -> ADP + phosphorylase a (cosubstrate: Mg-ATP complex); ATP + synthetic tetradecapeptide -> ? (from amino-terminal of phosphorylase b); no substrates are phosphorylase kinase gamma subunit
Metals and ions: Ca2+ (stabilization, no absolute requirement for catalytic subunit gamma2); Mg2+ (requirement); Mg2+ (major role of Mg2+: cosubstrate in Mg2+-ATP complex); phosphate (requirement, phosphate containing enzyme)
Inhibitors (-): EGTA (not)
KM: kinetic parameters of catalytically active gamma subunit at pH 6.8 and 8.5
Source tissue: skeletal muscle
Subunits: dimer (2 * 45000, rabbit, catalytically active gammagamma subunit, SDS-PAGE)
Molecular weight: 45000 Da (2 * 45000, rabbit, catalytically active gammagamma subunit, SDS-PAGE); 86000 Da (catalytically active gammagamma subunit complex, gel filtration)
pH range: 6.2-9.5 (about half-maximal activity at pH 6.2 and about 70% of maximal activity at pH 9.5)
Temperature optimum: 30 °C (assay at)
Stability: Incubation of nonactivated enzyme with 100 mM ATP at 0°C dissociates the 23 S enzyme to active 7.5 S and 14 S subunits, with LiBr it produces 5 S subunits
Purification: catalytic subunit (i.e. gamma subunit, from holoenzyme by dissociation)

Pocinwong, S.; Blum, H.; Malencik, D.; Fisher, E.H. Phosphorylase kinase from dogfish skeletal muscle. Purification and properties (1981), Biochemistry, 20, 7219-7226.
Organisms: Oryctolagus cuniculus, Squalus acanthias
Protein: i.e. Pacific dogfish or Squalus acanthias [Squalus acanthias]
Substrates and products: ATP + nonactivated phosphorylase kinase -> ADP + activated phosphorylase kinase (i.e. autophosphorylation and autoactivation) [Oryctolagus cuniculus, Squalus acanthias]; ATP + nonactivated phosphorylase kinase -> ADP + activated phosphorylase kinase (ATP can be replaced by dATP or adenosine 5'-(3-thiotriphosphate) with 50% and 10% efficiency, respectively) [Squalus acanthias]; ATP + phosphorylase b -> ADP + phosphorylase a (cosubstrate: Mg-ATP complex) [Oryctolagus cuniculus, Squalus acanthias]; ATP + phosphorylase b -> ADP + phosphorylase a (dogfish) [Squalus acanthias]; ATP + phosphorylase b -> ADP + phosphorylase a (rabbit skeletal muscle) [Oryctolagus cuniculus, Squalus acanthias]; ATP + synthetic tetradecapeptide -> ? (i.e. Ser-Asp-Gln-Glu-Lys-Arg-Lys-Gln-Ile-Ser-Val-Arg-Gly-Leu) [Oryctolagus cuniculus, Squalus acanthias]; ATP + synthetic tetradecapeptide -> ? (phosphorylation site: Ser between Ile and Val) [Squalus acanthias]; ATP + troponin I -> ADP + phosphotroponin I (not rabbit or dogfish troponin I) [Oryctolagus cuniculus, Squalus acanthias]; ATP + troponin T -> ADP + phosphotroponin T (not rabbit or dogfish troponin T) [Oryctolagus cuniculus, Squalus acanthias]; GTP + phosphorylase b -> GDP + phosphorylase a (not (dogfish)) [Squalus acanthias]; creatine phosphate, phosphoenolpyruvate, actin, parvalbumin, protamin, dogfish or rabbit myosin, adenosine 5'-(3-methyltriphosphate), 5'-adenylylimidodiphosphate (dogfish) are no substrates [Oryctolagus cuniculus, Squalus acanthias]; ITP, and CTP are no substrates [Oryctolagus cuniculus, Squalus acanthias]; histone II-A is no substrate [Oryctolagus cuniculus, Squalus acanthias]; phosvitin is no substrate [Oryctolagus cuniculus, Squalus acanthias]; UTP + phosphorylase b -> UDP + phosphorylase a (not (dogfish)) [Squalus acanthias]
Metals and ions: Ba2+ [Oryctolagus cuniculus]; Ba2+ (activation, can replace Ca2+ with 26% efficiency) [Squalus acanthias]; Ca2+ [Oryctolagus cuniculus]; Ca2+ (requirement) [Squalus acanthias]; Co2+ (activation, can replace Ca2+ with 10% efficiency) [Squalus acanthias]; Fe3+ (activation, can replace Ca2+ with 10% efficiency) [Squalus acanthias]; Li+ (activation) [Oryctolagus cuniculus, Squalus acanthias]; Li+ (can replace Ca2+ with 10% efficiency) [Squalus acanthias]; Mg2+ (requirement) [Oryctolagus cuniculus, Squalus acanthias]; Mg2+ (major role of Mg2+: cosubstrate in Mg2+-ATP complex) [Oryctolagus cuniculus, Squalus acanthias]; Mn2+ (requirement) [Oryctolagus cuniculus, Squalus acanthias]; Mn2+ (can replace Ca2+ with 15% efficiency) [Oryctolagus cuniculus, Squalus acanthias]; no activation by Cu2+, Cd2+, Sn2+, Al3+ [Oryctolagus cuniculus, Squalus acanthias]; Fe2+, Zn2+ or Ni2+ [Oryctolagus cuniculus, Squalus acanthias]; phosphate (requirement, phosphate containing enzyme) [Oryctolagus cuniculus, Squalus acanthias]; Sr2+ (activation, can replace Ca2+ with 45% efficiency) [Oryctolagus cuniculus, Squalus acanthias]
Activators (+): Catalytic subunit of cAMP-dependent protein kinase (not) [Oryctolagus cuniculus, Squalus acanthias]; glycogen (no significant effect on dogfish enzyme) [Squalus acanthias]; no activation by glucose 6-phosphate, UDPglucose, dogfish myosin, actin, tropomyosin, rabbit glycogen synthase [Oryctolagus cuniculus, Squalus acanthias]; No activation by substrates of phosphorylase b reaction, i.e. AMP or glucose 1-phosphate [Oryctolagus cuniculus, Squalus acanthias]; no activation by parvalbumin [Oryctolagus cuniculus, Squalus acanthias]; Protein kinases (not) [Squalus acanthias]
Inhibitors (-): EDTA (Ca2+ restores) [Oryctolagus cuniculus, Squalus acanthias]; EGTA (Ca2+ restores; strong) [Oryctolagus cuniculus, Squalus acanthias]; Protein phosphatase (rabbit (not dogfish) kinase) [Oryctolagus cuniculus]
KM: 0.084 mM for phosphorylase b (from rabbit, pH 8.2, dogfish enzyme) [Squalus acanthias]; 0.1 mM for MgATP2- (dogfish phosphorylase b, pH 8.2, dogfish enzyme) [Squalus acanthias]
Specific activity: 2.8 µmol/min/mg (dogfish) [Squalus acanthias]
Localisation: cytosol [Oryctolagus cuniculus, Squalus acanthias]; soluble [Oryctolagus cuniculus, Squalus acanthias]
Source tissue: tissue distribution in dogfish [Squalus acanthias]; skeletal muscle [Oryctolagus cuniculus, Squalus acanthias]
Molecular weight: 1300000 Da (dogfish, gel filtration or sedimentation velocity analysis) [Oryctolagus cuniculus, Squalus acanthias]
pH optimum: 8.5 [Squalus acanthias]
pH range: 6.5-8.5 (progressive increase of activity, biphasic with dogfish phosphorylase b as substrate: then about half-maximal activity at pH 7.2-7.6 (dogfish activated enzyme)) [Squalus acanthias]; 6.8-8.5 (about half-maximal activity at pH 6.8 and maximal activity at pH 8.5, activated rabbit enzyme) [Oryctolagus cuniculus]; 8.1-8.5 (about half-maximal activity at pH 8.1 and maximal activity at pH 8.5, nonactivated rabbit enzyme) [Oryctolagus cuniculus]
Temperature optimum: 30 °C (assay at) [Oryctolagus cuniculus, Squalus acanthias]
pH stability: 6 (below, rapid irreversible inactivation) [Oryctolagus cuniculus, Squalus acanthias]
Stability: Ca2+-free enzyme is unstable [Squalus acanthias]; Rapid irreversible inactivation during desalting by gel filtration or dialysis at ionic strength below 0.1, sucrose, glycerol, salts, SH-compounds or reagents does not stabilize, glycogen, glucose, glucose 1-phosphate, glucose 6-phosphate, mono-, di- and trinucleotides or divalent metal ions and protease inhibitors do not protect [Squalus acanthias]; Tends to aggregate upon standing [Squalus acanthias]
Storage: -15°C, 3 mg dogfish enzyme/ml, in 0.1 M glycerophosphate, 2 mM EDTA, pH 7, 0.3 M NaCl or in 0.1 M glycerophosphate, 2 mM EDTA, 10% sucrose, 1 mM ATP, pH 7, 1 mM DTT, about 50% loss of activity within 1 week [Squalus acanthias]; -15°C, partially purified dogfish enzyme, lyophilized, almost indefinitely [Squalus acanthias]

Cohen, P.; Klee, C.B.; Picton, C.; Shenolikar, S. Calcium control of muscle phosphorylase kinase through the combined action of calmodulin and troponin (1980), Ann. N. Y. Acad. Sci., 356, 151-161.
Organisms: Oryctolagus cuniculus, Rattus norvegicus
Natural substrates and products: ATP + glycogen synthase -> ? (decreases activity of this substrate) [Rattus norvegicus, Oryctolagus cuniculus]; ATP + phosphorylase b -> ? (stimulates glycogenolysis in skeletal muscle) [Rattus norvegicus, Oryctolagus cuniculus]; ATP + phosphorylase b -> ? (regulates conversion of inactive phosphorylase b into active phosphorylase a) [Rattus norvegicus, Oryctolagus cuniculus]
Substrates and products: ATP + glycogen synthase -> ADP + phosphoglycogen synthase [Rattus norvegicus, Oryctolagus cuniculus]; ATP + phosphorylase b -> ADP + phosphorylase a (cosubstrate: Mg-ATP complex) [Rattus norvegicus, Oryctolagus cuniculus]
Cofactors: Calmodulin (requirement) [Rattus norvegicus, Oryctolagus cuniculus]; Calmodulin (calmodulin containing enzyme i.e. tightly bound delta subunit) [Rattus norvegicus, Oryctolagus cuniculus]; Calmodulin (in the presence of Ca2+ phosphorylase kinase binds a second molecule calmodulin (i.e. delta' subunit) producing additional activation) [Rattus norvegicus, Oryctolagus cuniculus]
Metals and ions: Ca2+ (delta-subunit confers Ca2+-sensitivity to the phosphorylase kinase reaction) [Rattus norvegicus, Oryctolagus cuniculus]; Ca2+ (requirement (trypsin activation leads to loss of absolute requirement)) [Rattus norvegicus, Oryctolagus cuniculus]; Mg2+ (requirement) [Rattus norvegicus, Oryctolagus cuniculus]; Mg2+ (major role of Mg2+: cosubstrate in Mg2+-ATP complex) [Rattus norvegicus, Oryctolagus cuniculus]; phosphate (requirement, phosphate containing enzyme) [Rattus norvegicus, Oryctolagus cuniculus]
Activators (+): Artificial thin filaments (activation, made by mixing actin, tropomyosin and troponin complex) [Rattus norvegicus, Oryctolagus cuniculus]; Catalytic subunit of cAMP-dependent protein kinase (activation of nonactivated enzyme) [Rattus norvegicus, Oryctolagus cuniculus]; Catalytic subunit of cAMP-dependent protein kinase (at low Mg2+-concentration, 2 phosphorylation sites, one Ser residue on alpha and beta subunit each) [Rattus norvegicus, Oryctolagus cuniculus]; Catalytic subunit of cGMP-dependent protein kinase (not) [Rattus norvegicus, Oryctolagus cuniculus]; no activation by parvalbumin [Rattus norvegicus, Oryctolagus cuniculus]; the nonactivated enzyme is activated either by limited proteolysis [Rattus norvegicus, Oryctolagus cuniculus]; troponin C (activation) [Rattus norvegicus, Oryctolagus cuniculus]; troponin C (presumably key event in vivo, coupling glycogenolysis and muscle contraction) [Rattus norvegicus, Oryctolagus cuniculus]; troponin C (can replace extrinsic calmodulin) [Rattus norvegicus, Oryctolagus cuniculus]; Trypsin (proteolytic activation of nonactivated enzyme) [Rattus norvegicus, Oryctolagus cuniculus]; Trypsin (accompanied by loss of absolute requirement for Ca2+, activates holoenzyme and alphagammadelta subunit complex, not gammadelta complex) [Rattus norvegicus, Oryctolagus cuniculus]; Trypsin (strong, by limited proteolysis of alpha and beta subunits) [Rattus norvegicus, Oryctolagus cuniculus]
Inhibitors (-): Antibodies to delta subunit of phosphorylase kinase [Rattus norvegicus]; Antibodies to rat testis calmodulin (calmodulin or troponin (the latter at high concentrations) reverses) [Rattus norvegicus]
Localisation: glycogen particle (together with other enzymes of glycogen metabolism linked together on glycogen particles) [Rattus norvegicus, Oryctolagus cuniculus]
Source tissue: skeletal muscle [Rattus norvegicus, Oryctolagus cuniculus]
Subunits: the delta subunit is firmly bound to holoenzyme whereas delta' subunit (i.e. calmodulin) is bound only in the presence of Ca2+ [Rattus norvegicus, Oryctolagus cuniculus]